Organism: Homo sapiens
Source: CORUM
Cell line: 293 T cells
Purification: surface plasmon resonance
Reference: PMID 22248288

Subunits (3):
- FGF21 (fibroblast growth factor 21): Fibroblast growth factor 21
- FGFR1 (fibroblast growth factor receptor 1): Fibroblast growth factor receptor 1
- KLB (klotho beta): Beta-klotho

Complex: FGF21-FGFR1c-KLB complex
The D1-linker region of FGFR1c negatively regulates the formation of the FGF21/FGFR1c/beta-Klotho ternary complex. The D1-linker region of FGFR1c prevents direct FGF21 binding to FGFR1c so that no receptor activation occurs in the absence of beta-Klotho. Beta-Klotho–FGFR1c and beta-Klotho–FGFR4 complexes were able to pull down FGF21 more efficiently than FGFRs alone and the other beta-Klotho–FGFR combinations (PMID: 17452648).
Synonyms: FGF21-FGFR1c-beta-Klotho complex
Functions: fibroblast growth factor receptor signaling pathway; positive regulation of ERK1 and ERK2 cascade
